Pathway figure: Schematic model of METTL3 in regulating CRC
Paper: Upregulated METTL3 promotes metastasis of colorectal Cancer via miR-1246/SPRED2/MAPK signaling pathway. Wen Peng, et al. J Exp Clin Cancer Res. 2019;38:393. PMC6729001, Fig. 7
Automatic matches of the figure's words to Homo sapiens gene names (unchecked): METTL3, MIR1246, SPRED2

Caption: The schematic model of METTL3 in regulating CRC. METTL3 methylate pri-miR-1246 in its upstream, marking them for recognition and processing. Overexpression of METTL3 increases the level of miR-1246 by promoting the maturation of miR-1246 from pri-miR-1246. miR-1246 decreases the expression of anti-oncogene SPRED2, thus resulting in cell migration and invasion in CRC
